bif1.1 (ZFIN:ZDB-GENE-081031-77)
Organism: Danio rerio
Type: Gene Ontology causal activity model

Annotated activities:
- bif1.1 acts causally upstream of or within hematopoietic stem cell differentiation [mutant phenotype: PMID 30837221]
- bif1.1 acts causally upstream of or within definitive hemopoiesis [mutant phenotype: PMID 30837221]